5alpha-cholestan-3-one (Homo sapiens): relations recorded in HumanCyc
These relations were computed from reaction records, so a cited paper may support only one of the underlying steps.

5alpha-cholestan-3-one is produced from cholest-4-en-3-one.